Members of one enzyme class:

- neolactotriaosylceramide beta-1,4-galactosyltransferase. a beta-D-GlcNAc-(1->3)-beta-D-Gal-(1->4)-beta-D-Glc-(1<->1)-Cer(d18:1(4E)) + UDP-alpha-D-galactose = a neolactoside nLc4Cer(d18:1(4E)) + UDP + H(+)
- zeaxanthin glucosyltransferase. all-trans-zeaxanthin + 2 UDP-alpha-D-glucose = zeaxanthin bis(beta-D-glucoside) + 2 UDP + 2 H(+)
- 10-deoxymethynolide desosaminyltransferase. 10-deoxymethynolide + dTDP-alpha-D-desosamine = 10-deoxymethymycin + dTDP + H(+)
- 3-alpha-mycarosylerythronolide B desosaminyl transferase. 3-O-alpha-L-mycarosylerythronolide B + dTDP-alpha-D-desosamine = erythromycin D + dTDP + H(+)
- nigerose phosphorylase. nigerose + phosphate = beta-D-glucose 1-phosphate + D-glucose
- N,N'-diacetylchitobiose phosphorylase. N,N'-diacetylchitobiose + phosphate = N-acetyl-alpha-D-glucosamine 1-phosphate + N-acetyl-D-glucosamine
- 4-O-beta-D-mannosyl-D-glucose phosphorylase. beta-D-mannosyl-(1->4)-D-glucose + phosphate = alpha-D-mannose 1-phosphate + D-glucose
- 3-O-alpha-D-glucosyl-L-rhamnose phosphorylase. 3-O-alpha-D-glucosyl-L-rhamnose + phosphate = beta-D-glucose 1-phosphate + L-rhamnopyranose
- 2-deoxystreptamine N-acetyl-D-glucosaminyltransferase. 2-deoxystreptamine + UDP-N-acetyl-alpha-D-glucosamine = 2'-N-acetylparomamine + UDP + H(+)
- 2-deoxystreptamine glucosyltransferase. 2-deoxystreptamine + UDP-alpha-D-glucose = 2'-deamino-2'-hydroxyparomamine + UDP + H(+)
- UDP-GlcNAc:ribostamycin N-acetylglucosaminyltransferase. ribostamycin + UDP-N-acetyl-alpha-D-glucosamine = 2'''-acetyl-6'''-hydroxyneomycin C + UDP + H(+)
- chalcone 4'-O-glucosyltransferase. (1) 2',4,4',6'-tetrahydroxychalcone + UDP-alpha-D-glucose = 2',4,4',6'-tetrahydroxychalcone 4'-O-beta-D-glucoside + UDP + H(+). (2) 2',3,4,4',6'-pentahydroxychalcone + UDP-alpha-D-glucose = 2',3,4,4',6'-pentahydroxychalcone 4'-O-beta-D-glucoside + UDP + H(+)
- rhamnopyranosyl-N-acetylglucosaminyl-diphospho-decaprenol beta-1,4/1,5-galactofuranosyltransferase. alpha-L-rhamnosyl-(1->3)-N-acetyl-alpha-D-glucosaminyl-diphospho-trans,octa-cis-decaprenol + 2 UDP-alpha-D-galactofuranose = beta-D-galactofuranosyl-(1->5)-beta-D-galactofuranosyl-(1->4)-alpha-L-rhamnosyl-(1->3)-N-acetyl-alpha-D-glucosaminyl-diphospho-trans,octa-cis-decaprenol + 2 UDP + 2 H(+)
- galactofuranosylgalactofuranosylrhamnosyl-N-acetylglucosaminyl-diphospho-decaprenol beta-1,5/1,6-galactofuranosyltransferase. beta-D-galactofuranosyl-(1->5)-beta-D-galactofuranosyl-(1->4)-alpha-L-rhamnosyl-(1->3)-N-acetyl-alpha-D-glucosaminyl-diphospho-trans,octa-cis-decaprenol + 28 UDP-alpha-D-galactofuranose = [beta-D-galactofuranosyl-(1->5)-beta-D-galactofuranosyl-(1->6)]14-beta-D-galactofuranosyl-(1->5)-beta-D-galactofuranosyl-(1->4)-alpha-L-rhamnopyranosyl-(1->3)-N-acetyl-alpha-D-glucosaminyl-diphospho-trans,octa-cis-decaprenol + 28 UDP + 28 H(+)
- N-acetylglucosaminyl-diphospho-decaprenol L-rhamnosyltransferase. N-acetyl-alpha-D-glucosaminyl-1-diphospho-trans,octa-cis-decaprenol + dTDP-beta-L-rhamnose = alpha-L-rhamnosyl-(1->3)-N-acetyl-alpha-D-glucosaminyl-diphospho-trans,octa-cis-decaprenol + dTDP + H(+)
- N,N'-diacetylbacillosaminyl-diphospho-undecaprenol alpha-1,3-N-acetylgalactosaminyltransferase. N,N'-diacetyl-alpha-D-bacillosaminyl-tri-trans,hepta-cis-undecaprenyl diphosphate + UDP-N-acetyl-alpha-D-galactosamine = N-acetyl-alpha-D-galactosaminyl-(1->3)-N,N'-diacetyl-alpha-D-bacillosaminyl-tri-trans,hepta-cis-undecaprenyl diphosphate + UDP + H(+)
- N-acetylgalactosamine-N,N'-diacetylbacillosaminyl-diphospho-undecaprenol 4-alpha-N-acetylgalactosaminyltransferase. N-acetyl-alpha-D-galactosaminyl-(1->3)-N,N'-diacetyl-alpha-D-bacillosaminyl-tri-trans,hepta-cis-undecaprenyl diphosphate + UDP-N-acetyl-alpha-D-galactosamine = N-acetyl-alpha-D-galactosaminyl-(1->4)-N-acetyl-alpha-D-galactosaminyl-(1->3)-N,N'-diacetyl-alpha-D-bacillosaminyl-tri-trans,heptacis-undecaprenyl diphosphate + UDP + H(+)
- GalNAc-alpha-(1->4)-GalNAc-alpha-(1->3)-diNAcBac-PP-undecaprenol alpha-1,4-N-acetyl-D-galactosaminyltransferase. N-acetyl-alpha-D-galactosaminyl-(1->4)-N-acetyl-alpha-D-galactosaminyl-(1->3)-N,N'-diacetyl-alpha-D-bacillosaminyl-tri-trans,heptacis-undecaprenyl diphosphate + 3 UDP-N-acetyl-alpha-D-galactosamine = [alpha-D-GalNAc-(1->4)]4-alpha-D-GalNAc-(1->3)-alpha-D-diNAcBac-tri-trans,hepta-cis-undecaprenyl diphosphate + 3 UDP + 3 H(+)
- GalNAc5-diNAcBac-PP-undecaprenol beta-1,3-glucosyltransferase. [alpha-D-GalNAc-(1->4)]4-alpha-D-GalNAc-(1->3)-alpha-D-diNAcBac-tri-trans,hepta-cis-undecaprenyl diphosphate + UDP-alpha-D-glucose = [alpha-D-GalNAc-(1->4)]2-[beta-D-Glc-(1->3)]-[alpha-D-GalNAc-(1->4)]2-alpha-D-GalNAc-(1->3)-alpha-D-diNAcBac-tri-trans,hepta-cis-undecaprenyl diphosphate + UDP + H(+)
- cyanidin 3-O-galactosyltransferase. cyanidin + UDP-alpha-D-galactose = cyanidin 3-O-beta-D-galactoside + UDP + H(+)
- anthocyanin 3-O-sambubioside 5-O-glucosyltransferase. an anthocyanidin 3-O-beta-D-sambubioside + UDP-alpha-D-glucose = an anthocyanidin 5-O-beta-D-glucoside 3-O-beta-D-sambubioside + UDP + H(+)
- anthocyanidin 3-O-coumaroylrutinoside 5-O-glucosyltransferase. an anthocyanidin 3-O-[2-O-(4-coumaroyl)-alpha-L-rhamnosyl-(1->6)-beta-D-glucoside] + UDP-alpha-D-glucose = an anthocyanidin 3-O-[2-O-(4-coumaroyl)-alpha-L-rhamnosyl-(1->6)-beta-D-glucoside] 5-O-beta-D-glucoside + UDP + H(+)
- anthocyanidin 3-O-glucoside 2''-O-glucosyltransferase. an anthocyanidin 3-O-beta-D-glucoside + UDP-alpha-D-glucose = an anthocyanidin 3-O-sophoroside + UDP + 2 H(+)
- anthocyanidin 3-O-glucoside 5-O-glucosyltransferase. an anthocyanidin 3-O-beta-D-glucoside + UDP-alpha-D-glucose = an anthocyanidin 3,5-di-O-beta-D-glucoside + UDP + 2 H(+)
- cyanidin 3-O-glucoside 5-O-glucosyltransferase (acyl-glucose). cyanidin 3-O-beta-D-glucoside + 1-O-(trans-sinapoyl)-beta-D-glucose = cyanidin 3,5-di-O-beta-D-glucoside + (E)-sinapate
- cyanidin 3-O-glucoside 7-O-glucosyltransferase (acyl-glucose). 1-O-(4-hydroxy-3-methoxybenzoyl)-beta-D-glucose + cyanidin 3-O-beta-D-glucoside = cyanidin 3,7-di-O-beta-D-glucoside + vanillate
- 2'-deamino-2'-hydroxyneamine 1-alpha-D-kanosaminyltransferase. (1) 2'-deamino-2'-hydroxyneamine + UDP-alpha-D-kanosamine = kanamycin A + UDP + H(+). (2) neamine + UDP-alpha-D-kanosamine = kanamycin B + UDP + H(+). (3) paromamine + UDP-alpha-D-kanosamine = kanamycin C + UDP + H(+). (4) 2'-deamino-2'-hydroxyparomamine + UDP-alpha-D-kanosamine = kanamycin X + UDP + H(+)
- L-demethylnoviosyl transferase. dTDP-4-O-demethyl-beta-L-noviose + novobiocic acid = desmethyldescarbamoylnovobiocin + dTDP + H(+)
- UDP-Gal:alpha-D-GlcNAc-diphosphoundecaprenol beta-1,3-galactosyltransferase. N-acetyl-alpha-D-glucosaminyl-di-trans,octa-cis-undecaprenyl diphosphate + UDP-alpha-D-galactose = beta-D-Gal-(1->3)-alpha-D-GlcNAc-di-trans,octa-cis-undecaprenyl diphosphate + UDP + H(+)
- UDP-Gal:alpha-D-GlcNAc-diphosphoundecaprenol beta-1,4-galactosyltransferase. N-acetyl-alpha-D-glucosaminyl-di-trans,octa-cis-undecaprenyl diphosphate + UDP-alpha-D-galactose = beta-D-Gal-(1->4)-alpha-D-GlcNAc-di-trans,octa-cis-undecaprenyl diphosphate + UDP + H(+)
- UDP-Glc:alpha-D-GlcNAc-glucosaminyl-diphosphoundecaprenol beta-1,3-glucosyltransferase. N-acetyl-alpha-D-glucosaminyl-di-trans,octa-cis-undecaprenyl diphosphate + UDP-alpha-D-glucose = beta-D-Glc-(1->3)-alpha-D-GlcNAc-di-trans,octa-cis-undecaprenyl diphosphate + UDP + H(+)
- UDP-GalNAc:alpha-D-GalNAc-diphosphoundecaprenol alpha-1,3-N-acetylgalactosaminyltransferase. N-acetyl-alpha-D-galactosaminyl-di-trans,octa-cis-undecaprenyl diphosphate + UDP-N-acetyl-alpha-D-galactosamine = alpha-D-GalNAc-(1->3)-alpha-D-GalNAc-di-trans,octa-cis-undecaprenyl diphosphate + UDP + H(+)
- Transferred entry: 2.4.1.122 (N-acetylgalactosaminide beta-1,3-galactosyltransferase)
- GDP-Fuc:beta-D-Gal-1,3-alpha-D-GalNAc-1,3-alpha-GalNAc-diphosphoundecaprenol alpha-1,2-fucosyltransferase. beta-D-Gal-(1->3)-alpha-D-GalNAc-(1->3)-alpha-D-GalNAc-di-trans,octa-cis-undecaprenyl diphosphate + GDP-beta-L-fucose = alpha-L-Fuc-(1->2)-beta-D-Gal-(1->3)-alpha-D-GalNAc-(1->3)-alpha-D-GalNAc-di-trans,octa-cis-undecaprenyl diphosphate + GDP + H(+)
- UDP-Gal:alpha-L-Fuc-1,2-beta-Gal-1,3-alpha-GalNAc-1,3-alpha-GalNAc-diphosphoundecaprenol alpha-1,3-galactosyltransferase. alpha-L-Fuc-(1->2)-beta-D-Gal-(1->3)-alpha-D-GalNAc-(1->3)-alpha-D-GalNAc-di-trans,octa-cis-undecaprenyl diphosphate + UDP-alpha-D-galactose = alpha-L-Fuc-(1->2)-[alpha-D-Gal-(1->3)]-beta-D-Gal-(1->3)-alpha-D-GalNAc-(1->3)-alpha-D-GalNAc-di-trans,octa-cis-undecaprenyl diphosphate + UDP + H(+)
- vancomycin aglycone glucosyltransferase. vancomycin aglycone + UDP-alpha-D-glucose = devancoaminyl-vancomycin + UDP
- dTDP-epi-vancosaminyltransferase. dTDP-beta-L-4-epi-vancosamine + devancoaminyl-vancomycin = chloroorienticin B + dTDP + H(+)
- protein O-mannose beta-1,4-N-acetylglucosaminyltransferase. 3-O-(alpha-D-mannosyl)-L-threonyl-[protein] + UDP-N-acetyl-alpha-D-glucosamine = 3-O-(N-acetyl-beta-D-glucosaminyl-(1->4)-alpha-D-mannosyl)-L-threonyl-[protein] + UDP + H(+)
- protein O-mannose beta-1,3-N-acetylgalactosaminyltransferase. 3-O-(N-acetyl-beta-D-glucosaminyl-(1->4)-alpha-D-mannosyl)-L-threonyl-[protein] + UDP-N-acetyl-alpha-D-galactosamine = 3-O-[beta-D-GalNAc-(1->3)-beta-D-GlcNAc-(1->4)-alpha-D-Man]-L-Thr-[protein] + UDP + H(+)
- ginsenoside Rd glucosyltransferase. (20S)-ginsenoside Rd + UDP-alpha-D-glucose = (20S)-ginsenoside Rb1 + UDP + H(+)
- diglucosyl diacylglycerol synthase (1,6-linking). (1) a 1,2-diacyl-3-O-(beta-D-glucopyranosyl)-sn-glycerol + UDP-alpha-D-glucose = a 1,2-diacyl-3-O-(beta-D-Glc-(1->6)-beta-D-Glc)-sn-glycerol + UDP + H(+). (2) a 1,2-diacyl-3-O-(beta-D-Glc-(1->6)-beta-D-Glc)-sn-glycerol + UDP-alpha-D-glucose = a 1,2-diacyl-3-O-(beta-D-Glc-(1->6)-beta-D-Glc-(1->6)-beta-D-Glc)-sn-glycerol + UDP + H(+)
- tylactone mycaminosyltransferase. tylactone + dTDP-alpha-D-mycaminose = 5-O-beta-D-mycaminosyltylactone + dTDP + H(+)
- O-mycaminosyltylonolide 6-deoxyallosyltransferase. 5-O-beta-D-mycaminosyltylonolide + dTDP-6-deoxy-alpha-D-allose = demethyllactenocin + dTDP + H(+)
- demethyllactenocin mycarosyltransferase. dTDP-beta-L-mycarose + demethyllactenocin = demethylmacrocin + dTDP + H(+)
- beta-1,4-mannooligosaccharide phosphorylase. [(1->4)-beta-D-mannosyl](n) + phosphate = [(1->4)-beta-D-mannosyl](n-1) + alpha-D-mannose 1-phosphate
- 1,4-beta-mannosyl-N-acetylglucosamine phosphorylase. 4-O-beta-D-mannopyranosyl-N-acetyl-D-glucosamine + phosphate = alpha-D-mannose 1-phosphate + N-acetyl-D-glucosamine
- cellobionic acid phosphorylase. 4-O-beta-D-glucopyranosyl-D-gluconate + phosphate = D-gluconate + alpha-D-glucose 1-phosphate
- devancosaminyl-vancomycin vancosaminetransferase. dTDP-beta-L-vancosamine + devancoaminyl-vancomycin = vancomycin + dTDP + H(+)
- 7-deoxyloganetic acid glucosyltransferase. 7-deoxyloganetate + UDP-alpha-D-glucose = 7-deoxyloganate + UDP + H(+)
- 7-deoxyloganetin glucosyltransferase. 7-deoxyloganetin + UDP-alpha-D-glucose = 7-deoxyloganin + UDP + H(+)
- TDP-N-acetylfucosamine:lipid II N-acetylfucosaminyltransferase. beta-D-ManNAcA-(1->4)-alpha-D-GlcNAc-di-trans,octa-cis-undecaprenyl diphosphate + dTDP-4-acetamido-4,6-dideoxy-alpha-D-galactose = alpha-D-FucNAc4-(1->4)-beta-D-ManNAcA-(1->4)-D-GlcNAc-undecaprenyl diphosphate + dTDP + H(+)
- aklavinone 7-L-rhodosaminyltransferase. dTDP-beta-L-rhodosamine + aklavinone = aclacinomycin T + dTDP + 2 H(+)
- aclacinomycin-T 2-deoxy-L-fucose transferase. dTDP-2-deoxy-beta-L-fucose + aclacinomycin T = aclacinomycin S + dTDP + H(+)
- erythronolide mycarosyltransferase. dTDP-beta-L-mycarose + erythronolide B = 3-O-alpha-L-mycarosylerythronolide B + dTDP + H(+)
- sucrose 6(F)-phosphate phosphorylase. sucrose 6(F)-phosphate + phosphate = beta-D-fructose 6-phosphate + alpha-D-glucose 1-phosphate
- beta-D-glucosyl crocetin beta-1,6-glucosyltransferase. (1) beta-D-glucosyl crocetin + UDP-alpha-D-glucose = beta-D-gentiobiosyl crocetin + UDP + H(+). (2) bis(beta-D-glucosyl) crocetin + UDP-alpha-D-glucose = beta-D-gentiobiosyl beta-D-glucosyl crocetin + UDP + H(+). (3) beta-D-gentiobiosyl beta-D-glucosyl crocetin + UDP-alpha-D-glucose = bis(beta-D-gentiobiosyl) crocetin + UDP + H(+)
- 8-demethyltetracenomycin C L-rhamnosyltransferase. 8-demethyltetracenomycin C + dTDP-beta-L-rhamnose = 8-demethyl-8-alpha-L-rhamnosyl-tetracenomycin C + dTDP + H(+)
- 1,2-alpha-glucosylglycerol phosphorylase. 2-O-(alpha-D-glucopyranosyl)glycerol + phosphate = beta-D-glucose 1-phosphate + glycerol
- 1,2-beta-oligoglucan phosphorylase. [(1->2)-beta-D-glucosyl](n) + phosphate = [(1->2)-beta-D-glucosyl](n-1) + alpha-D-glucose 1-phosphate
- 1,3-alpha-oligoglucan phosphorylase. [(1->3)-alpha-D-glucosyl](n) + phosphate = [(1->3)-alpha-D-glucosyl](n-1) + beta-D-glucose 1-phosphate
- dolichyl N-acetyl-alpha-D-glucosaminyl phosphate 3-beta-D-2,3-diacetamido-2,3-dideoxy-beta-D-glucuronosyltransferase. an archaeal dolichyl N-acetyl-alpha-D-glucosaminyl phosphate + UDP-2,3-diacetamido-2,3-dideoxy-alpha-D-glucuronate = an archaeal dolichyl 3-O-(2,3-diacetamido-2,3-dideoxy- beta-D-glucuronosyl)-N-acetyl- alpha-D-glucosaminyl phosphate + UDP + H(+)
- monoglucosyldiacylglycerol synthase. a 1,2-diacyl-sn-glycerol + UDP-alpha-D-glucose = a 1,2-diacyl-3-O-(beta-D-glucopyranosyl)-sn-glycerol + UDP + H(+)
- 1,2-diacylglycerol 3-alpha-glucosyltransferase. a 1,2-diacyl-sn-glycerol + UDP-alpha-D-glucose = a 1,2-diacyl-3-O-(alpha-D-glucopyranosyl)-sn-glycerol + UDP + H(+)
- validoxylamine A glucosyltransferase. validoxylamine A + UDP-alpha-D-glucose = validamycin A + UDP + H(+)
- beta-1,2-mannobiose phosphorylase. beta-D-mannopyranosyl-(1->2)-D-mannopyranose + phosphate = alpha-D-mannose 1-phosphate + D-mannose
- 1,2-beta-oligomannan phosphorylase. [(1->2)-beta-D-mannosyl](n) + phosphate = [(1->2)-beta-D-mannosyl](n-1) + alpha-D-mannose 1-phosphate
- alpha-1,2-colitosyltransferase. GDP-beta-L-colitose + beta-D-galactosyl-(1->3)-N-acetyl-D-glucosamine = alpha-L-colitosyl-(1->2)-beta-D-galactosyl-(1->3)-N-acetyl-D-glucosamine + GDP + H(+)
- alpha-maltose-1-phosphate synthase. ADP-alpha-D-glucose + alpha-D-glucose 1-phosphate = alpha-maltose 1-phosphate + ADP + H(+)
- UDP-Gal:alpha-D-GlcNAc-diphosphoundecaprenol alpha-1,3-galactosyltransferase. N-acetyl-alpha-D-glucosaminyl-di-trans,octa-cis-undecaprenyl diphosphate + UDP-alpha-D-galactose = alpha-D-Gal-(1->3)-alpha-D-GlcNAc-di-trans,octa-cis-undecaprenyl diphosphate + UDP + H(+)
- type 2 galactoside alpha-(1,2)-fucosyltransferase. a beta-D-galactosyl-(1->4)-N-acetyl-beta-D-glucosaminyl derivative + GDP-beta-L-fucose = an alpha-L-Fuc-(1->2)-beta-D-Gal-(1->4)-beta-D-GlcNAc derivative + GDP + H(+)
- phosphatidyl-myo-inositol alpha-mannosyltransferase. a 1,2-diacyl-sn-glycero-3-phospho-(1D-myo-inositol) + GDP-alpha-D-mannose = a 1,2-diacyl-sn-glycero-3-phospho-[alpha-D-mannopyranosyl-(1<->6)-D-myo-inositol] + GDP + H(+)
- phosphatidyl-myo-inositol dimannoside synthase. (1) a 1,2-diacyl-sn-glycero-3-phospho-[alpha-D-mannopyranosyl-(1<->6)-D-myo-inositol] + GDP-alpha-D-mannose = a 2,6-O-bis(alpha-D-mannopyranosyl)-1-phosphatidyl-1D-myo-inositol + GDP + H(+). (2) a 1,2-diacyl-sn-glycero-3-phospho-[alpha-D-6-acyl-mannopyranosyl-(1<->6)-D-myo-inositol] + GDP-alpha-D-mannose = a 2-O-(alpha-D-mannosyl)-6-O-(6-O-acyl-alpha-D-mannosyl)-1-phosphatidyl-1D-myo-inositol + GDP + H(+)
- alpha,alpha-trehalose-phosphate synthase (ADP-forming). ADP-alpha-D-glucose + D-glucose 6-phosphate = alpha,alpha-trehalose 6-phosphate + ADP + H(+)
- N-acetyl-alpha-D-glucosaminyl-diphospho-ditrans,octacis-undecaprenol 3-alpha-mannosyltransferase. N-acetyl-alpha-D-glucosaminyl-di-trans,octa-cis-undecaprenyl diphosphate + GDP-alpha-D-mannose = alpha-D-mannosyl-(1->3)-N-acetyl-alpha-D-glucosaminyl-di-trans,octa-cis-undecaprenyl diphosphate + GDP + H(+)
- mannosyl-N-acetyl-alpha-D-glucosaminyl-diphospho-ditrans,octacis-undecaprenol 3-alpha-mannosyltransferase. alpha-D-mannosyl-(1->3)-N-acetyl-alpha-D-glucosaminyl-di-trans,octa-cis-undecaprenyl diphosphate + 2 GDP-alpha-D-mannose = alpha-D-mannosyl-(1->3)-alpha-D-mannosyl-(1->3)-alpha-D-mannosyl-(1->3)-N-acetyl-alpha-D-glucosaminyl-di-trans,octa-cis-undecaprenyl diphosphate + 2 GDP + 2 H(+)
- mogroside IE synthase. mogrol + UDP-alpha-D-glucose = mogroside IE + UDP + H(+)
- rhamnogalacturonan I rhamnosyltransferase. alpha-D-galacturonosyl-[(1->2)-alpha-L-rhamnosyl-(1->4)-alpha-D-galacturonosyl](n) + UDP-beta-L-rhamnose = [(1->2)-alpha-L-rhamnosyl-(1->4)-alpha-D-galacturonosyl](n+1) + UDP + H(+)
- glucosylglycerate phosphorylase. (2R)-2-O-(alpha-D-glucopyranosyl)-glycerate + phosphate = (R)-glycerate + alpha-D-glucose 1-phosphate
- sordaricin 6-deoxyaltrosyltransferase. sordaricin + GDP-6-deoxy-alpha-D-altrose = 4'-O-demethylsordarin + GDP + H(+)
- (R)-mandelonitrile beta-glucosyltransferase. (R)-mandelonitrile + UDP-alpha-D-glucose = (R)-prunasin + UDP + H(+)
- poly(ribitol-phosphate) beta-N-acetylglucosaminyltransferase. 4-O-[(D-ribitylphospho)(n)-di{(2R)-glycerylphospho}]-N-acetyl-beta-D-mannosaminyl-(1->4)-N-acetyl-alpha-D-glucosaminyl di-trans,octa-cis-undecaprenyl diphosphate + n UDP-N-acetyl-alpha-D-glucosamine = 4-O-([2-N-acetyl-beta-D-glucosaminyl-1-D-ribitylphospho](n)-di{[2R]-1-glycerylphospho})-N-acetyl-beta-D-mannosaminyl-(1->4)-N-acetyl-alpha-D-glucosaminyl di-trans,octa-cis-undecaprenyl diphosphate + n UDP + n H(+)
- glucosyl-dolichyl phosphate glucuronosyltransferase. an archaeal dolichyl alpha-D-glucosyl phosphate + UDP-alpha-D-glucuronate = an archaeal dolichyl beta-D-glucuronosyl-(1->4)-alpha-D-glucosyl phosphate + UDP + H(+)
- phlorizin synthase. phloretin + UDP-alpha-D-glucose = phlorizin + UDP + H(+)
- acylphloroglucinol glucosyltransferase. a 2-acylphloroglucinol + UDP-alpha-D-glucose = a 2-acylphloroglucinol 1-O-beta-D-glucoside + UDP
- glucosylglycerol phosphorylase (configuration-retaining). 2-O-(alpha-D-glucopyranosyl)glycerol + phosphate = alpha-D-glucose 1-phosphate + glycerol
- 2-hydroxyflavanone C-glucosyltransferase. a 3'-hydro-2'-hydroxy-beta-oxodihydrochalcone + UDP-alpha-D-glucose = a 3'-(beta-D-glucopyranosyl)-2'-hydroxy-beta-oxodihydrochalcone + UDP + H(+)
- GDP-mannose:di-myo-inositol-1,3'-phosphate beta-1,2-mannosyltransferase. bis(myo-inositol) 1,3'-phosphate + 2 GDP-alpha-D-mannose = 2-O-(beta-D-mannosyl-(1->2)-beta-D-mannosyl)-bis(myo-inositol) 1,3'-phosphate + 2 GDP + 2 H(+)
- alpha-(1->3) branching sucrase. sucrose + a (1->6)-alpha-D-glucan = D-fructose + a (1->6)-alpha-D-glucan containing a (1->3)-alpha-D-glucose branch
- ginsenoside 20-O-glucosyltransferase. (20S)-protopanaxadiol + UDP-alpha-D-glucose = (20S)-ginsenoside C-K + UDP + H(+)
- protopanaxadiol-type ginsenoside 3-O-glucosyltransferase. (1) (20S)-protopanaxadiol + UDP-alpha-D-glucose = (20S)-ginsenoside Rh2 + UDP + H(+). (2) (20S)-ginsenoside C-K + UDP-alpha-D-glucose = (20S)-ginsenoside F2 + UDP + H(+)
- protopanaxadiol-type ginsenoside-3-O-glucoside 2''-O-glucosyltransferase. (1) (20S)-ginsenoside Rh2 + UDP-alpha-D-glucose = (20S)-ginsenoside Rg3 + UDP + H(+). (2) (20S)-ginsenoside F2 + UDP-alpha-D-glucose = (20S)-ginsenoside Rd + UDP + H(+)
- ginsenoside F1 6-O-glucosyltransferase. (20S)-ginsenoside F1 + UDP-alpha-D-glucose = (20S)-ginsenoside Rg1 + UDP + H(+)
- ginsenoside 6-O-glucosyltransferase. (1) (20S)-protopanaxatriol + UDP-alpha-D-glucose = (20S)-ginsenoside Rh1 + UDP + H(+). (2) (20S)-ginsenoside F1 + UDP-alpha-D-glucose = (20S)-ginsenoside Rg1 + UDP + H(+)
- oleanolate 3-O-glucosyltransferase. oleanolate + UDP-alpha-D-glucose = oleanolate 3-O-beta-D-glucoside + UDP + H(+)
- enterobactin C-glucosyltransferase. (1) enterobactin + UDP-alpha-D-glucose = monoglucosyl-enterobactin + UDP. (2) monoglucosyl-enterobactin + UDP-alpha-D-glucose = diglucosyl-enterobactin + UDP + H(+). (3) diglucosyl-enterobactin + UDP-alpha-D-glucose = triglucosyl-enterobactin + UDP + H(+)
- inositol phosphorylceramide mannosyltransferase. a 1D-myo-inositol-1-phospho-N-[(R)-2-hydroxy-very-long-chain fatty acyl]-(R)-4-hydroxysphingoid base + GDP-alpha-D-mannose = an alpha-D-mannosyl-(1<->6)-1D-myo-inositol-1-phospho-N-[(R)-2-hydroxy-very-long-chain fatty acyl]-(R)-4-hydroxysphingoid base + GDP + H(+)
- polymannosyl GlcNAc-diphospho-ditrans,octacis-undecaprenol 2,3-alpha-mannosylpolymerase. (1) [alpha-D-Man-(1->3)-alpha-D-Man-(1->3)-alpha-D-Man-(1->2)-alpha-D-Man-(1->2)](n)-alpha-D-Man-(1->3)-alpha-D-Man-(1->3)-alpha-D-Man-(1->3)-alpha-D-GlcNAc-di-trans,octa-cis-undecaprenyl diphosphate + 2 GDP-alpha-D-mannose = alpha-D-Man-(1->2)-alpha-D-Man-(1->2)-[alpha-D-Man-(1->3)-alpha-D-Man-(1->3)-alpha-D-Man-(1->2)-alpha-D-Man-(1->2)](n)-alpha-D-Man-(1->3)-alpha-D-Man-(1->3)-alpha-D-Man-(1->3)-alpha-D-GlcNAc-di-trans,octa-cis-undecaprenyl diphosphate + 2 GDP + 2 H(+). (2) alpha-D-Man-(1->2)-alpha-D-Man-(1->2)-[alpha-D-Man-(1->3)-alpha-D-Man-(1->3)-alpha-D-Man-(1->2)-alpha-D-Man-(1->2)](n)-alpha-D-Man-(1->3)-alpha-D-Man-(1->3)-alpha-D-Man-(1->3)-alpha-D-GlcNAc-di-trans,octa-cis-undecaprenyl diphosphate + 2 GDP-alpha-D-mannose = [alpha-D-Man-(1->3)-alpha-D-Man-(1->3)-alpha-D-Man-(1->2)-alpha-D-Man-(1->2)](n+1)-alpha-D-Man-(1->3)-alpha-D-Man-(1->3)-alpha-D-Man-(1->3)-alpha-D-GlcNAc-di-trans,octa-cis-undecaprenyl diphosphate + 2 GDP + 2 H(+)
- mutansucrase. [(1->3)-alpha-D-glucosyl](n) + sucrose = [(1->3)-alpha-D-glucosyl](n+1) + D-fructose
- alpha-(1->2) branching sucrase. sucrose + a (1->6)-alpha-D-glucan = D-fructose + a (1->6)-alpha-D-glucan containing a (1->2)-alpha-D-glucose branch
- beta-1,2-mannooligosaccharide synthase. [(1->2)-beta-D-mannosyl](n) + GDP-alpha-D-mannose = [(1->2)-beta-D-mannosyl](n+1) + GDP + H(+)
- rhamnogalacturonan I galactosyltransferase. Transfer of a beta-galactosyl residue in a beta-(1->4) linkage from UDP-alpha-D-galactose to rhamnosyl residues within the rhamnogalacturonan I backbone
- EGF-domain serine glucosyltransferase. L-seryl-[EGF-like domain protein] + UDP-alpha-D-glucose = 3-O-(beta-D-glucosyl)-L-seryl-[EGF-like domain protein] + UDP + H(+)
- dTDP-Rha:alpha-D-Gal-diphosphoundecaprenol alpha-1,3-rhamnosyltransferase. alpha-D-galactosyl-di-trans,octa-cis-undecaprenyl diphosphate + dTDP-beta-L-rhamnose = alpha-L-rhamnosyl-(1->3)-alpha-D-galactosyl-1-diphospho-di-trans,octa-cis-undecaprenol + dTDP + H(+)
- GDP-mannose:alpha-L-Rha-(1->3)-alpha-D-Gal-PP-Und alpha-1,4-mannosyltransferase. alpha-L-rhamnosyl-(1->3)-alpha-D-galactosyl-1-diphospho-di-trans,octa-cis-undecaprenol + GDP-alpha-D-mannose = alpha-D-Man-(1->4)-alpha-L-Rha-(1->3)-alpha-D-Gal-di-trans,octa-cis-undecaprenyl diphosphate + GDP + H(+)
- GDP-Man:alpha-D-Gal-diphosphoundecaprenol alpha-1,3-mannosyltransferase. alpha-D-galactosyl-di-trans,octa-cis-undecaprenyl diphosphate + GDP-alpha-D-mannose = alpha-D-mannosyl-(1->3)-alpha-D-galactosyl-diphospho-di-trans,octa-cis-undecaprenol + GDP + H(+)
- GDP-Man:alpha-D-Man-(1->3)-alpha-D-Gal diphosphoundecaprenol alpha-1,2-mannosyltransferase. alpha-D-mannosyl-(1->3)-alpha-D-galactosyl-diphospho-di-trans,octa-cis-undecaprenol + GDP-alpha-D-mannose = alpha-D-Man-(1->2)-alpha-D-Man-(1->3)-alpha-D-Gal-di-trans,octa-cis-undecaprenyl diphosphate + GDP + H(+)
- dTDP-Rha:alpha-D-Man-(1->3)-alpha-D-Gal diphosphoundecaprenol alpha-1,2-rahmnosyltransferase. alpha-D-Man-(1->2)-alpha-D-Man-(1->3)-alpha-D-Gal-di-trans,octa-cis-undecaprenyl diphosphate + dTDP-beta-L-rhamnose = alpha-L-Rha-(1->2)-alpha-D-Man-(1->2)-alpha-D-Man-(1->3)-alpha-D-Gal-di-trans,octa-cis-undecaprenyl diphosphate + dTDP + H(+)
- CDP-abequose:alpha-L-Rha2OAc-(1->2)-alpha-D-Man-(1->2)-alpha-D-Man-(1->3)-alpha-D-Gal-PP-Und alpha-1,3-abequosyltransferase. alpha-L-2OAcRha-(1->2)-alpha-D-Man-(1->2)-alpha-D-Man-(1->3)-alpha-D-Gal-di-trans,octa-cis-undecaprenyl diphosphate + CDP-alpha-D-abequose = alpha-D-Abe-(1->3)-alpha-L-Rha2OAc-(1->2)-alpha-D-Man-(1->2)-alpha-D-Man-(1->3)-alpha-D-Gal-di-trans,octa-cis-undecaprenyl diphosphate + CDP + H(+)
- GDP-Man:alpha-L-Rha-(1->3)-alpha-D-Gal-PP-Und beta-1,4-mannosyltransferase. alpha-L-rhamnosyl-(1->3)-alpha-D-galactosyl-1-diphospho-di-trans,octa-cis-undecaprenol + GDP-alpha-D-mannose = beta-D-Man-(1->4)-alpha-L-Rha-(1->3)-alpha-D-Gal-diphospho-di-trans,octa-cis-undecaprenol + GDP + H(+)
- NDP-glycosyltransferase. an NDP-glycose + an acceptor = a glycosylated acceptor + NDP
- sterol 27-beta-glucosyltransferase. a 27-hydroxysterol + UDP-alpha-D-glucose = a sterol 27-beta-D-glucoside + UDP + H(+)
- GlcNAc-beta-1,3-Gal beta-1,6-N-acetylglucosaminyltransferase (distally acting). an N-acetyl-beta-D-glucosaminyl-(1->3)-beta-D-galactosyl-(1->4)-N-acetyl-beta-D-glucosaminyl derivative + UDP-N-acetyl-alpha-D-glucosamine = beta-D-GlcNAc-(1->3)-[beta-D-GlcNAc-(1->6)]-beta-D-Gal-(1->4)-beta-D-GlcNAc-R + UDP + H(+)
- isomaltosyltransferase. (1) 2 alpha-isomaltosyl-(1->4)-D-maltotriose = alpha-isomaltosyl-(1->3)-alpha-isomaltosyl-(1->4)-D-maltotriose + D-maltotriose. (2) alpha-isomaltosyl-(1->3)-alpha-isomaltosyl-(1->4)-D-maltotriose = cyclobis-(1->3)-alpha-D-isomaltosyl + D-maltotriose
- glucosylgalactose phosphorylase. beta-D-glucosyl-(1->4)-D-galactose + phosphate = D-galactose + alpha-D-glucose 1-phosphate
- solabiose phosphorylase. solabiose + phosphate = D-galactose + alpha-D-glucose 1-phosphate
- 4,3-alpha-glucanotransferase. formation of a mixed (1->4)/(1->3)-alpha-D-glucan from (1->4)-alpha-D-glucans
- beta-1,2-glucosyltransferase. a D-glucoside + [(1->2)-beta-D-glucosyl](n) = a beta-D-glucosyl-(1->2)-D-glucoside + [(1->2)-beta-D-glucosyl](n-1)
- 3-O-beta-D-glucopyranosyl-beta-D-glucuronide phosphorylase. a 3-O-beta-D-glucosyl-beta-D-glucuronoside + phosphate = a beta-D-glucuronoside + alpha-D-glucose 1-phosphate
- MMP alpha-(1->4)-mannosyltransferase. [3-O-methyl-alpha-D-mannosyl-(1->4)](n)-3-O-methyl-D-mannose + GDP-alpha-D-mannose = alpha-D-mannosyl-(1->4)-[3-O-methyl-alpha-D-mannosyl-(1->4)](n)-3-O-methyl-D-mannose + GDP + H(+)
- 4,6-alpha-glucanotransferase (linear substrates/linear products). formation of a linear isomalto/malto-polysaccharide from linear malto-oligosaccharides
- reuteransucrase. formation of reuteran from sucrose
- 4,6-alpha-glucanotransferase (linear and branched substrates, branched products). formation of a branched isomalto/malto-polysaccharide from branched malto-oligosaccharides
- cyclic beta-1,2-glucan glucanotransferase. Cyclizes part of a (1->2)-beta-D-glucan chain by formation of a (1->2)-beta-D-glucosidic bond
- beta-galactofuranoside beta-1,5-galactofuranosyltransferase. a beta-D-galactofuranoside + UDP-alpha-D-galactofuranose = a beta-D-Galf-(1->5)-beta-D-galactofuranoside + UDP + H(+)
- phenyllactate glucosyltransferase. (R)-3-phenyllactate + UDP-alpha-D-glucose = (R)-3-phenyllactyl-beta-D-glucose + UDP
- littorine synthase. (R)-3-phenyllactyl-beta-D-glucose + tropine = (R)-littorine + D-glucose
- Transferred entry: 2.4.1.245 (alpha,alpha-trehalose synthase)
- loliose synthase. sucrose + UDP-alpha-D-galactose = loliose + UDP + H(+)
- Transferred entry: 2.4.1.250 (D-inositol-3-phosphate glycosyltransferase)
- Transferred entry: 2.4.1.131 (GDP-Man:Man3GlcNAc2-PP-dolichol alpha-1,2-mannosyltransferase)
- Transferred entry: 2.4.99.16 (starch synthase (maltosyl-transferring))

These make up enzyme class EC 2.4.1.-: Transferases > Glycosyltransferases > Hexosyltransferases. (part 3 of 3)
